Organism: Bordetella bronchiseptica (strain ATCC BAA-588 / NCTC 13252 / RB50) (Alcaligenes bronchisepticus)

Sub-pathway: 2-hydroxy-3-oxobutyl phosphate from D-ribulose 5-phosphate
Step 1 of 1: 3,4-dihydroxy-2-butanone 4-phosphate synthase, gene ribB (BB4971), UniProt Q7WDL7, EC 4.1.99.12
  D-ribulose 5-phosphate = (2S)-2-hydroxy-3-oxobutyl phosphate + formate + H(+) [RHEA:18457]
  Cofactors: Mg(2+), Mn(2+)
  Function: Catalyzes the conversion of D-ribulose 5-phosphate to formate and 3,4-dihydroxy-2-butanone 4-phosphate.
  Evidence for the pathway: by sequence model

Sub-pathway: riboflavin from 2-hydroxy-3-oxobutyl phosphate and 5-amino-6-(D-ribitylamino)uracil
Step 1 of 2: 6,7-dimethyl-8-ribityllumazine synthase, gene ribH (BB0952), UniProt Q7WNT3, EC 2.5.1.78
  (2S)-2-hydroxy-3-oxobutyl phosphate + 5-amino-6-(D-ribitylamino)uracil = 6,7-dimethyl-8-(1-D-ribityl)lumazine + phosphate + 2 H2O + H(+) [RHEA:26152]
  Evidence for the pathway: by sequence model

Pathway: riboflavin biosynthesis (cofactor biosynthesis) in Bordetella bronchiseptica (strain ATCC BAA-588 / NCTC 13252 / RB50) (Alcaligenes bronchisepticus).
